L-galactonolactone dehydrogenase
EC 1.3.2.3
Class: Oxidoreductases > Acting on the CH-CH group of donors > With a cytochrome as acceptor
Systematic name: L-galactono-1,4-lactone:ferricytochrome-c oxidoreductase
Also called: galactonolactone dehydrogenase; L-galactono-gamma-lactone dehydrogenase; L-galactono-gamma-lactone:ferricytochrome-c oxidoreductase; GLDHase; GLDase

## Reaction
* L-galactono-1,4-lactone + 4 ferricytochrome c = L-dehydroascorbate + 4 ferrocytochrome c + 4 H+ (overall reaction)
* (1a) L-galactono-1,4-lactone + 2 ferricytochrome c = L-ascorbate + 2 ferrocytochrome c + 2 H+
* (1b) L-ascorbate + 2 ferricytochrome c = L-dehydroascorbate + 2 ferrocytochrome c + 2 H+ (spontaneous)

## Reactions in KEGG
* L-Galactono-1,4-lactone + 4 Ferricytochrome c <=> Dehydroascorbate + 4 Ferrocytochrome c + 4 H+ (R12144)
* L-Galactono-1,4-lactone + 2 Ferricytochrome c <=> Ascorbate + 2 Ferrocytochrome c + 2 H+ (R00640)
* Ascorbate + 2 Ferricytochrome c <=> Dehydroascorbate + 2 Ferrocytochrome c + 2 H+ (R07679)

## Substrates
* L-galactono-1,4-lactone; ferricytochrome c; L-ascorbate

## Products
* L-dehydroascorbate; ferrocytochrome c; H+; L-ascorbate

## Pathways
* Ascorbate and aldarate metabolism (map00053)
* Metabolic pathways (map01100)
* Biosynthesis of secondary metabolites (map01110)

## Comment
* This enzyme catalyses the final step in the biosynthesis of L-ascorbic acid in higher plants and in nearly all higher animals with the exception of primates and some birds [5]. The enzyme is very specific for its substrate L-galactono-1,4-lactone as D-galactono-gamma-lactone, D-gulono-gamma-lactone, L-gulono-gamma-lactone, D-erythronic-gamma-lactone, D-xylonic-gamma-lactone, L-mannono-gamma-lactone, D-galactonate, D-glucuronate and D-gluconate are not substrates [5]. FAD, NAD+, NADP+ and O2 (cf. EC 1.3.3.12, L-galactonolactone oxidase) cannot act as electron acceptor [5].

## Orthologs
* L-galactono-1,4-lactone dehydrogenase (GLDH, K00225): Arabidopsis GLDH

## History
* EC 1.3.2.3 created 1961, modified 2006

## References
* Mapson LW and Breslow E. Properties of partially purified L-galactono-gamma-lactone dehydrogenase. Biochem J 65:29 (1957)
* MAPSON LW et al. Biological synthesis of L-ascorbic acid: the conversion of L-galactono-gamma-lactone into L-ascorbic acid by plant mitochondria. Biochem J 56:21-8 (1954) PMID:13126087
* ISHERWOOD FA et al. Synthesis of L-ascorbic acid in plants and animals. Biochem J 56:1-15 (1954) PMID:13126085
* Oba K et al. Purification and properties of L-galactono-gamma-lactone dehydrogenase, a key enzyme for ascorbic acid biosynthesis, from sweet potato roots. J Biochem (Tokyo) 117:120-4 (1995) PMID:7775377
* Ostergaard J et al. Isolation of a cDNA coding for L-galactono-gamma-lactone dehydrogenase, an enzyme involved in the biosynthesis of ascorbic acid in plants. Purification, characterization, cDNA cloning, and expression in yeast. J Biol Chem 272:30009-16 (1997) PMID:9374475
